Curated chemical-gene interactions, Comparative Toxicogenomics Database
Organism: Danio rerio

Effects on cell and tissue processes:
- [[chromic chloride results in increased abundance of Chromium] which affects lipid metabolic process] which results in increased abundance of the compound, in Embryo, Nonmammalian (PMID 36727205)
- [[Potassium Dichromate results in increased abundance of Chromium] which affects lipid metabolic process] which results in increased abundance of the compound, in Embryo, Nonmammalian (PMID 36727205)

Compound: phosphorylethanolamine (MeSH C005448)
